Curated chemical-gene interactions, Comparative Toxicogenomics Database
Organism: Homo sapiens

The compound results in decreased activity of protein:
- CYP1A1, CYP1B1 (PMID 15596260)

The compound binds to protein:
- SHBG (PMID 25349334)

Compound: 4-hydroxychalcone (MeSH C451019)
